Protein: Smurf1 (SMAD specific E3 ubiquitin protein ligase 1)
Species: Mus musculus
Database: PhosphoSitePlus regulatory sites
Protein type: EC 6.3.2.-; EC 6.3.2.19; Ligase; UBIQUITIN LIGASE; Ubiquitin conjugating system; Ubiquitin ligase
UniProt: Q9CUN6

Modified sites with a known effect (2):
- S148 phosphorylation: DRIGGGGsVVDCRGL | function: protein degradation; molecular association, regulation; ubiquitination | process: cell differentiation, inhibited | protein binding: AML3 (induced); INSR (induced) | note: glucose homeostasis; ubiquitination and degradation of AML3 | PMID 26091038; 27052174
- T306 phosphorylation: VDHNNRTtQFTDPRL | domain WW | function: intracellular localization | process: cell growth, altered | note: alters SMURF1 substrate affinity and preference;  contributes to neuronal polarization by promoting axon formation | PMID 21262463
